Pathway figure: Glycosylation protects PD-L1 and PD-1 from proteasomal degradation via ERAD
Paper: Proteostasis of immune checkpoint receptors. Pei Yee Tey, et al. Biochem J. 2025 Dec;482(19). PMC12794375, F2
Text mining of the figure suggests these Homo sapiens genes: STT3B, STT3A, TMUB1, FUT8

Caption: A. Glycosylation ensures the maturation of PD-L1 and PD-1 for surface presentation. B. PD-L1 glycosylation is mediated by the N-glycosyltransferases STT3A and STT3B, wherein STT3A is recruited by the ER-associated TMUB1. Incompletely glycosylated PD-L1 is ubiquitylated by HRD1 for destruction in the proteasome via the ERAD pathway. C. PD-1 is glycosylated by Fut8, without which it is ubiquitylated for proteasomal degradation via ERAD. TMUB1, transmembrane and ubiquitin-like domain-containing protein 1
